# PsrA regulon

Organism: Shewanella oneidensis MR-1
Source: RegPrecise 3
Regulator type: Transcription factor
Regulation mode: repressor
Size: 25 genes in 16 operons
Method: comparative genomics reconstruction; positions are relative to the first gene's start codon

Regulated operons:
- fadE2. Site: ATTTAAACAATTGTTTGAAA at -157 (score 5.9). Genes: fadE2 (SO_2536): oxidoreductase, acyl-CoA dehydrogenase family.
- SO2935. Sites: TTTCATTCATTTGTTTGAAA at -86 (score 4.5); TTTGAAACATGCGTTTAGCA at -73 (score 4.5). Genes: SO2935 (SO_2935): oxidoreductase, short-chain dehydrogenase/reductase family.
- gltA. Site: ATTTAAACGCTTATTTAAAT at -105 (score 5.7). Genes: gltA (SO_1926): citrate synthase.
- etfD. Site: AATAAAACGCCCGTTTACAA at -70 (score 5.4). Genes: etfD (SO_4453): electron-transferring-flavoprotein dehydrogenase.
- sdhC-sdhD-sdhA-sdhB. Site: ATTTAAATAAGCGTTTAAAT at -331 (score 5.7). Genes: sdhC (SO_1927): succinate dehydrogenase, cytochrome b556 subunit; sdhD (SO_1927.1): succinate dehydrogenase subunit D; sdhA (SO_1928): succinate dehydrogenase, flavoprotein subunit; sdhB (SO_1929): succinate dehydrogenase, iron-sulfur protein.
- echH. Site: AATTAAACATCTGTTTGAAT at -80 (score 6.1). Genes: echH (SO_3908): enoyl-CoA hydratase/isomerase family protein.
- SO0881-SO0882. Site: ATTAAAACGTGTGTTTAATT at -78 (score 5.9). Genes: SO0881 (SO_0881): conserved hypothetical protein; SO0882 (SO_0882): oxidoreductase, GMC family.
- etfB-etfA. Site: ATGCAAACAGGCGTTTGACT at -121 (score 5.4). Genes: etfB (SO_3145): electron transfer flavoprotein, beta subunit; etfA (SO_3144): electron transfer flavoprotein, alpha subunit.
- acdH. Site: ATTAAAACAACTGTTTTAAT at -41 (score 6.1). Genes: acdH (SO_2395): acyl-CoA dehydrogenase family protein.
- fadI-fadJ. Site: AAACAAACAGGTGTTTAAAA at -163 (score 5.4). Genes: fadI (SO_3089): fatty oxidation complex, beta subunit; fadJ (SO_3088): fatty oxidation complex, alpha subunit.
- aceB-aceA. Site: AATGAAACGTATGTTTGAAT at -507 (score 5.6). Genes: aceB (SO_1483): malate synthase A; aceA (SO_1484): isocitrate lyase.
- fadD2. Site: ATCTAAACACCCGTTTGATT at -63 (score 5.6). Genes: fadD2 (SO_3664): long-chain-fatty-acid--CoA ligase.
- psrA-fadE1. Site: ATTTAAACGAGTGTTTTAAA at 40 (score 5.9). Genes: psrA (SO_2493): fatty acid degradation transcriptional regulator, TetR family; fadE1 (SO_2492): oxidoreductase, acyl-CoA dehydrogenase family.
- fadB-fadA. Site: AATTAAACAGTCGTTTAAAT at -162 (score 6.1). Genes: fadB (SO_0021): fatty oxidation complex, alpha subunit; fadA (SO_0020): fatty oxidation complex, beta subunit.
- fadH. Sites: TTTAAATCACTTGTTTAAAA at -31 (score 5); TTTAAAAAGGATGTTTGAAT at -18 (score 5.4). Genes: fadH (SO_2419): NADP-dependent 2,4-dienoyl-CoA reductase.
- fadD1. Site: ATTAAAACGCCCGTATGATT at -136 (score 5.5). Genes: fadD1 (SO_2581): long-chain-fatty-acid--CoA ligase.

Biological process: Fatty acid degradation
Effector: Oleate
Regulator family: TetR
Regulator locus tag: SO_2493
Regulog: PsrA - Shewanellaceae
